Pathway: (S)-allantoin degradation
Organism: Bacillus velezensis (strain DSM 23117 / BGSC 10A6 / LMG 26770 / FZB42) (Bacillus amyloliquefaciens subsp. plantarum)

Class: Nitrogen metabolism

Sub-pathway: allantoate from (S)-allantoin
Step 1 of 1: Allantoinase, gene allB (RBAM_029500), UniProt A7Z8F5, EC 3.5.2.5
  (S)-allantoin + H2O = allantoate + H(+) [RHEA:17029]
  Cofactors: Zn(2+)
  Evidence for the pathway: by sequence model
